Reaction: SGFRK-NH2 + H-TSAVLQ = H-TSAVLQSGFRK-NH2 + H2O
Not balanced or not checked.

The same reaction in each source database:
- SABIO-RK: H2O + H-TSAVLQSGFRK-NH2 = SGFRK-NH2 + H-TSAVLQ

Names: SARS coronavirus main proteinase
EC numbers: 3.4.22.69 (SARS coronavirus main proteinase)
Source identifiers: SABIO-RK 15953
MetaNetX MNXR195310
